SDH9 (SGD:S000003581)
GO-CAM causal activity model. Organism: Saccharomyces cerevisiae S288C.

Annotated activities:
- SDH9 acts in cellular respiration [mutant phenotype: PMID 16232921]
- SDH9 has succinate dehydrogenase (quinone) activity [mutant phenotype: PMID 16232921]
Other statements:
- SDH9 (located in mitochondrion) [high throughput direct assay: PMID 16823961]
- succinate dehydrogenase (quinone) activity